Relations of Homo sapiens MT1A in Comparative Toxicogenomics Database, through Pathway Commons
This database curates links between chemicals and genes. Its gene-to-gene pairs are inferred by rule, often only because both genes are linked to the same chemical, so the cited papers may not show a direct effect.

MT1A changes the state of A1BG [PMID 22995156, 23896426]; A2M [PMID 22995156, 23896426]; AFM [PMID 22995156, 23896426]; AGT [PMID 22995156, 23896426]; ALB [PMID 17274600, 22995156, 23896426]; AMBP [PMID 22995156, 23896426]; APCS [PMID 22995156, 23896426]; APOA1 [PMID 22995156, 23896426]; APOA2 [PMID 22995156, 23896426]; APOA4 [PMID 22995156, 23896426]; APOB [PMID 22995156, 23896426]; APOE [PMID 22995156, 23896426]; APP [PMID 12182891, 16266835, 19515364, 22233731, 22995156, 25673500]; AZGP1 [PMID 22995156, 23896426]; B2M [PMID 22995156, 33857584]; BCL2L1 [PMID 10970901, 22995156]; BGLAP [PMID 22995156, 31756223]; BID [PMID 10970901, 22995156]; C1QB [PMID 22995156, 23896426]; C1QC [PMID 22995156, 23896426]; C1R [PMID 22995156, 23896426]; C1S [PMID 22995156, 23896426]; C3 [PMID 22995156, 23896426]; C4B [PMID 22995156, 23896426]; C4BPA [PMID 22995156, 23896426].
MT1A changes the state of C5 [PMID 22995156, 23896426]; C8G [PMID 22995156, 23896426]; CALML5 [PMID 22995156, 23896426]; CASP12 [PMID 19442655, 22995156, 37300854]; CASP3 [PMID 16785314, 16809017, 19442655, 19515364, 20153348, 22233731 and 21 more]; CASP7 [PMID 22995156, 37300854]; CASP9 [PMID 19442655, 19515364, 22233731, 22995156, 29115570]; CCND1 [PMID 22995156, 24015267]; CCNE1 [PMID 20839231, 22995156]; CDH1 [PMID 22995156]; CDK1 [PMID 20839231, 22995156]; CDKN1A [PMID 20839231, 22995156]; CFB [PMID 22995156, 23896426]; CFH [PMID 22995156, 23896426]; CFI [PMID 22995156, 23896426]; CLU [PMID 22995156, 23896426]; CP [PMID 22995156, 23896426]; CXCL12 [PMID 22995156, 24015267]; DCD [PMID 22995156, 23896426]; DSG1 [PMID 22995156, 23896426]; DSP [PMID 22995156, 23896426]; EGFR [PMID 22995156, 31468104]; EPAS1 [PMID 22995156, 35504338]; EPO [PMID 10866824, 22995156]; ESR1 [PMID 10770491, 11751618, 21829690, 22995156, 24015267].
MT1A changes the state of F11 [PMID 22995156, 23896426]; F12 [PMID 22995156, 23896426]; F2 [PMID 22995156, 23896426]; F5 [PMID 22995156, 23896426]; FAS [PMID 16039944, 19515364, 22233731]; FCN3 [PMID 22995156, 23896426]; FN1 [PMID 22995156, 23896426]; FOS [PMID 22995156, 24015267]; FTL [PMID 16790936, 22995156]; GC [PMID 22995156, 23896426]; GSN [PMID 22995156, 23896426]; HBA1 [PMID 22995156, 23896426]; HBA2 [PMID 22995156, 23896426]; HBB [PMID 22995156, 23896426]; HIF1A [PMID 10866824, 22995156, 35504338]; HMOX1 [PMID 17244614, 19515364, 22233731, 22995156]; HP [PMID 22995156, 23896426]; HPR [PMID 22995156, 23896426]; HPX [PMID 22995156, 23896426]; HRG [PMID 22995156, 23896426]; HRNR [PMID 22995156, 23896426]; HSF1 [PMID 16460681, 17244614, 19515364, 22233731, 22995156]; HSPA1A [PMID 16460681, 17244614, 19515364, 22233731, 22995156]; IGF1 [PMID 9648927, 22995156]; IGF1R [PMID 9648927, 22995156].
MT1A changes the state of IGF2 [PMID 9648927, 22995156]; IGFALS [PMID 22995156, 23896426]; IGH [PMID 22995156, 23896426]; IGHA1 [PMID 22995156, 23896426]; IGHG1 [PMID 22995156, 23896426]; IGHG4 [PMID 22995156, 23896426]; IGHM [PMID 22995156, 23896426]; IGK [PMID 22995156, 23896426]; IGKV3-20 [PMID 22995156, 23896426]; IGKV3D-15 [PMID 22995156, 23896426]; IGL [PMID 22995156, 23896426]; IGLV3-21 [PMID 22995156, 23896426]; IL10 [PMID 22995156, 36094808]; IL18 [PMID 22995156, 34510229]; IL1B [PMID 19515364, 20600710, 22233731, 22995156, 34510229]; IL2 [PMID 22995156, 36094808]; IL4 [PMID 22995156, 36094808]; IL6 [PMID 21172416, 22995156]; INS [PMID 22995156, 31555879]; ITIH1 [PMID 22995156, 23896426]; ITIH2 [PMID 22995156, 23896426]; ITIH4 [PMID 22995156, 23896426]; JCHAIN [PMID 22995156, 23896426]; JUN [PMID 22995156, 24015267]; JUP [PMID 22995156, 23896426].
MT1A changes the state of KLKB1 [PMID 22995156, 23896426]; KNG1 [PMID 22995156, 23896426]; KRT1 [PMID 22995156, 23896426]; KRT10 [PMID 22995156, 23896426]; KRT14 [PMID 22995156, 23896426]; KRT16 [PMID 22995156, 23896426]; KRT17 [PMID 22995156, 23896426]; KRT2 [PMID 22995156, 23896426]; KRT5 [PMID 22995156, 23896426]; KRT6A [PMID 22995156, 23896426]; KRT6B [PMID 22995156, 23896426]; KRT6C [PMID 22995156, 23896426]; KRT78 [PMID 22995156, 23896426]; KRT9 [PMID 22995156, 23896426]; LBP [PMID 22995156, 23896426]; LRG1 [PMID 22995156, 23896426]; MME [PMID 19515364, 22233731, 25673500]; MMP2 [PMID 22995156, 31468104]; MMP9 [PMID 20049202, 22626610, 22995156, 33422613]; MST1 [PMID 22995156, 23896426]; MT2A [PMID 11087412, 15698955, 22995156]; MT3 [PMID 11087412, 11994011, 12220637, 15461142, 15698955, 15755312 and 3 more]; MTF1 [PMID 22057392, 22995156, 28507149]; MYC [PMID 22995156, 24015267]; NAT1 [PMID 19515364, 20591428, 22233731].
MT1A changes the state of NR3C1 [PMID 2298732, 22995156]; OGG1 [PMID 15760895, 22995156]; ORM1 [PMID 22995156, 23896426]; ORM2 [PMID 22995156, 23896426]; PARK7 [PMID 19515364, 22233731, 23792957]; PARP1 [PMID 16785314, 19433269, 19515364, 22233731, 22995156, 23741317 and 7 more]; PIP [PMID 22995156, 23896426]; PON1 [PMID 22995156, 23896426]; PPBP [PMID 22995156, 23896426]; PTK2 [PMID 15254339, 16291239, 16478757, 16635015, 16728380, 16780805 and 18 more]; PZP [PMID 22995156, 23896426]; S100A7 [PMID 22995156, 23896426]; S100B [PMID 19515364, 22233731, 30076900]; SELENOP [PMID 16451871, 19515364, 22233731, 22995156, 23896426]; SERPINA1 [PMID 22995156, 23896426]; SERPINA3 [PMID 22995156, 23896426]; SERPINA4 [PMID 22995156, 23896426]; SERPINA5 [PMID 22995156, 23896426]; SERPIND1 [PMID 22995156, 23896426]; SERPINE1 [PMID 22995156, 33952801]; SERPING1 [PMID 22995156, 23896426]; SLC22A4 [PMID 19515364, 22233731, 25490951]; SLC5A1 [PMID 20073493, 22995156]; SLC6A4 [PMID 16272152, 22995156]; SOD1 [PMID 16440303, 22995156].
MT1A changes the state of SP1 [PMID 15760895, 20073493, 22995156, 24015267]; SRC [PMID 22995156, 31468104]; TF [PMID 10798623, 19515364, 22233731, 22995156, 23896426]; TNF [PMID 19515364, 20105457, 20600710, 22233731, 22995156, 34510229 and 1 more]; TP53 [PMID 10531375, 22995156, 35504338]; TTR [PMID 22995156, 23896426]; TXN [PMID 18321861, 19515364, 22233731]; VEGFA [PMID 21425301, 22995156]; VTN [PMID 22995156, 23896426]; XAF1 [PMID 22995156, 28507149]; XPA [PMID 10783332, 17512921, 22995156].
MT1A controls expression of BAX [PMID 16291239]; BCL2 [PMID 16291239]; CCL2 [PMID 18215484]; FABP4 [PMID 18316168]; IL1B [PMID 18316168]; IL1R2 [PMID 18316168]; IL6 [PMID 18215484, 18316168]; LEP [PMID 18316168]; XAF1.
MT1A controls production of Mercury [PMID 19515364, 22233731]; cadmium atom [PMID 22995156].
MT1A has its expression controlled by ABCG2 [PMID 37660740]; ATF7 [PMID 28632756]; GPER1 [PMID 19153601]; MTF1 [PMID 19733233]; NF2 [PMID 35027733]; PDK1 [PMID 28632756]; TNF [PMID 7532385]; XAF1.
MT1A has its state changed by ABCC2 [PMID 10548558, 29681089]; ABCG2 [PMID 8924612, 20329713, 22242602, 37660740]; AGT [PMID 10548558, 29084084]; BDNF [PMID 10548558, 17172126]; CA1 [PMID 10548558, 20329713, 22242602, 23720494]; CAV1 [PMID 10548558, 18296501]; CD28 [PMID 10548558, 14607919]; CPD [PMID 10548558, 21688280]; CPS1 [PMID 10548558, 14718356]; CSF1 [PMID 8193360, 10548558]; CSF1R [PMID 7884313, 10548558]; CSF2 [PMID 8193360, 10548558]; CYP2E1 [PMID 10548558, 18845238]; DDAH2 [PMID 10548558, 32135237]; EDN1 [PMID 10548558, 11187978]; EGF [PMID 1502195, 10548558, 20329713, 22242602]; ESR1 [PMID 8924612, 10548558, 18296501, 20329713, 22242602, 31689473]; F2 [PMID 8408661, 10548558, 22244921]; GCLC [PMID 8924612, 20329713, 22242602]; GCLM [PMID 10548558, 12975258]; HLA-DRB1 [PMID 10548558, 17075829]; HMOX1 [PMID 10548558, 20888885]; HRAS [PMID 12716893, 14971653]; HSPA1B [PMID 10548558, 16513158, 20329713, 22242602]; IFNA1 [PMID 10548558, 16005709, 20329713, 22242602].
MT1A has its state changed by IFNA13 [PMID 10548558, 16005709, 20329713, 22242602]; IFNG [PMID 10205001, 10548558, 11161985, 11520904, 11529938, 11907163 and 14 more]; IL1A [PMID 1502195, 9278552, 10548558, 16968468, 20329713, 22242602]; IL1B [PMID 1502195, 7519435, 8903404, 8982730, 9312173, 9576743 and 25 more]; IL4 [PMID 10548558, 12115740]; IL5 [PMID 10548558, 18206661]; IL6 [PMID 10548558, 16513158, 20329713, 20471814, 21333594, 22242602]; INS [PMID 10548558, 16373398, 23504962, 28951307]; KNG1 [PMID 10535458, 10548558, 12672649]; LEP [PMID 9312173, 10548558, 10965932, 20329713, 22242602]; MCOLN1 [PMID 10548558, 20329713, 20864526, 22242602]; MIR182 [PMID 10548558, 20329713, 22045813, 22242602]; MIR183 [PMID 10548558, 20329713, 22045813, 22242602]; MIR96 [PMID 10548558, 20329713, 22045813, 22242602]; MT2A [PMID 8924612, 20303360, 20329713, 21328412, 22242602]; NBDY [PMID 10548558, 20329713, 22242602, 23720494]; NGB [PMID 10548558, 19154338, 20329713, 22242602]; NOS1 [PMID 10206825, 10548558, 10956627, 17098364, 25766886]; NOS2 [PMID 8975779, 9288130, 9706149, 9743513, 10188978, 10450786 and 60 more]; NOS3 [PMID 10548558, 10956627, 11740345, 12677255, 15207323, 15956360 and 12 more]; NOX5 [PMID 10548558, 18556569]; NQO1 [PMID 10548558, 17490654]; PIK3CA [PMID 10548558, 25601987]; PPARG [PMID 10548558, 16527820]; PPCDC [PMID 10548558, 20329713, 22242602, 23720494].
MT1A has its state changed by PRKAA1 [PMID 10548558, 20580385]; PRL [PMID 10548558, 21688280]; PSEN1 [PMID 10548558, 20329713, 21239495, 22242602]; PTGS2 [PMID 10548558, 21300668]; SLC11A2 [PMID 8924612, 10548558, 12388109, 19306086, 20329713, 22242602 and 2 more]; SLC30A1 [PMID 10364181, 10548558, 10610721, 10681536, 11301334, 12032886 and 18 more]; SLC30A2 [PMID 10548558, 17065149, 17126599, 17349999, 19494234, 19496757 and 2 more]; SLC30A3 [PMID 10548558, 17349999, 20329713, 22242602]; SLC30A5 [PMID 10548558, 17234632, 20329713, 22242602]; SLC30A8 [PMID 10548558, 16984975, 20329713, 22242602]; SLC39A1 [PMID 10364181, 10548558, 10610721, 10681536, 11301334, 12032886 and 21 more]; SLC39A14 [PMID 8924612, 10364181, 10610721, 10681536, 11301334, 12032886 and 18 more]; SLC39A4 [PMID 10364181, 10548558, 10610721, 10681536, 11301334, 12032886 and 21 more]; SLC39A6 [PMID 10364181, 10548558, 10610721, 10681536, 11301334, 12032886 and 19 more]; SLC39A8 [PMID 8924612, 10364181, 10548558, 10610721, 10681536, 11301334 and 21 more]; SLC47A1 [PMID 8924612, 20329713, 22242602, 27871888]; SLC47A2 [PMID 8924612, 20329713, 22242602, 27871888]; SLC7A7 [PMID 10548558, 11544277]; SOD1 [PMID 10548558, 12489993]; SOD2 [PMID 10548558, 11929863, 20110409, 23964924]; SRC [PMID 10548558, 18296501]; TNF [PMID 7532385, 8924612, 10548558, 12723939, 16492401, 16513158 and 14 more]; TRPM7 [PMID 8924612, 10548558, 20329713, 22242602, 30770447, 32080757]; TRPV5 [PMID 8924612, 10548558, 20329713, 22242602, 23968883]; TRPV6 [PMID 8924612, 10548558, 20329713, 21146870, 22242602, 23968883].
MT1A has its state changed by XDH [PMID 10548558, 20888885].
MT1A is affected by (-)-epigallocatechin 3-gallate [PMID 35701726]; 17beta-estradiol [PMID 8700805, 17982697, 19153601, 22127542, 22574217, 31119341]; 2,3,7,8-tetrachlorodibenzodioxine [PMID 11521753, 16039398, 16054898, 18178546, 18465118, 20558275 and 2 more]; 2-palmitoylglycerol [PMID 37199045]; 5-aza-2'-deoxycytidine [PMID 23300844]; Arsenic [PMID 17409696, 17637929, 26472158]; Arsenic Trioxide [PMID 19128835, 22555517, 27829220]; CH-223191 [PMID 28655636]; Copper [PMID 15591161, 24690739, 30556269, 35027733]; D-gluconic acid [PMID 27017951]; Delta(9)-tetrahydrocannabinol [PMID 16039398]; LY294002 [PMID 17363595]; Lactic Acid [PMID 30851411]; N,N,N',N'-tetrakis(2-pyridylmethyl)ethylenediamine [PMID 17018880, 19720134]; Silver [PMID 22036727, 22546375, 24974767, 26014281, 28959546]; Zinc deficiency [PMID 7564896, 11168427, 11311571, 12716893, 14568174, 15612480 and 11 more]; afimoxifene [PMID 19153601]; aflatoxin B1 [PMID 22100608, 25378103, 27017951, 27153756]; arecoline [PMID 17418620]; atrazine [PMID 22378314]; azaspiracid [PMID 28939011]; benzo[a]pyrene [PMID 17418620, 20064835, 21871943, 27901495]; benzoic acid [PMID 20491607]; benzyl cinnamate [PMID 20491607]; beta-naphthoflavone [PMID 32858204].
MT1A is affected by bisphenol A [PMID 30903817, 31601247]; cadmium atom [PMID 7597713, 7843088, 8128501, 8845041, 11311571, 11430474 and 20 more]; cadmium dichloride [PMID 2219126, 6687866, 9152014, 10647914, 15249216, 15454312 and 20 more]; cadmium sulfate [PMID 30051583]; carbonyl cyanide p-trifluoromethoxyphenylhydrazone [PMID 16039398]; carboplatin [PMID 35027733]; chloropicrin [PMID 26352163]; chromium(6+) [PMID 12716893]; cisplatin [PMID 12680227, 18289764, 22023808, 23300844, 35027733]; cobalt dichloride [PMID 7626009, 19278353, 22941251, 24386269]; copper(II) chloride [PMID 17211630, 23174565]; copper(II) oxide [PMID 22077320, 24815816, 33839236]; copper(II) sulfate [PMID 19549813, 19679144, 20599845, 24815816, 33839236]; crocidolite asbestos [PMID 29523930]; cytarabine [PMID 21198554]; dexamethasone [PMID 7532385, 7705776, 15851833, 16962226, 20032058, 25047013]; diethyl maleate [PMID 20491607]; diphenylcyclopropenone [PMID 20491607]; disodium selenite [PMID 18175754]; disulfiram [PMID 24690739]; genistein 7-O-beta-D-glucoside [PMID 16719502]; glycerol [PMID 20491607]; hydroxycitronellal [PMID 20491607]; leupeptin [PMID 28507149]; motexafin gadolinium [PMID 15867382].
MT1A is affected by nitric oxide; nitroprusside [PMID 17018880]; ochratoxin A [PMID 19720134, 23391613]; paraquat; parathion [PMID 17982697]; progesterone [PMID 18037150, 20726854]; quartz [PMID 27917503]; salicylic acid [PMID 20491607]; silicon dioxide [PMID 22431001, 27917503]; silver(1+) nitrate [PMID 19733233, 22831968, 23333424]; sodium arsenite [PMID 11693492, 12679051, 16876216, 19766132, 20339138, 23137061 and 4 more]; sodium dodecyl sulfate [PMID 20491607]; tamibarotene [PMID 15498508]; thapsigargin [PMID 21694771]; valproic acid [PMID 23527032, 29154799]; zinc dichloride [PMID 8928928, 17637929, 35027733]; zinc sulfate [PMID 2219126, 7705776, 11208937, 15884113, 17018880, 17074742 and 8 more]; zoledronic acid [PMID 28871336].
MT1A is in a complex with MTF1.